A mathematical model (Homo sapiens)

Compartments: Cell (size 1)

Species
- II_f: initial 1400; PR:000007299; BTO:0004383
- II_l: initial 0; PR:000007299; CHEBI:50967
- mIIa_f: initial 0; PR:000007299; BTO:0004383
- mIIa_l: initial 0; PR:000007299; CHEBI:50967
- V_f: initial 20; PR:000007300; BTO:0004383
- V_l: initial 0; PR:000007300; CHEBI:50967
- Va_f: initial 0; PR:000007300; BTO:0004383
- Va_l: initial 0; PR:000007300; CHEBI:50967
- VII_f: initial 10; PR:000007301; BTO:0004383
- VII_l: initial 0; PR:000007301; CHEBI:50967
- VIIa_f: initial 0.1; PR:000007301; BTO:0004383
- VIIa_l: initial 0; PR:000007301; CHEBI:50967
- VIII_f: initial 0.7; PR:000007302; BTO:0004383
- VIII_l: initial 0; PR:000007302; CHEBI:50967
- VIIIa_f: initial 0; PR:000007302; BTO:0004383
- VIIIa_l: initial 0; PR:000007302; CHEBI:50967
- IX_f: initial 90; PR:000007303; BTO:0004383
- IX_l: initial 0; PR:000007303; CHEBI:50967
- IXa_f: initial 0; PR:000007303; BTO:0004383
- IXa_l: initial 0; PR:000007303; CHEBI:50967
- X_f: initial 170; PR:000007294; BTO:0004383
- X_l: initial 0; PR:000007294; CHEBI:50967
- Xa_f: initial 0; PR:000007294; BTO:0004383
- Xa_l: initial 0; PR:000007294; CHEBI:50967
- APC_f: initial 0; PR:000013261; BTO:0004383
- APC_l: initial 0; PR:000013261; CHEBI:50967
- PS_f: initial 300; PR:000013269; BTO:0004383
- PS_l: initial 0; PR:000013269; CHEBI:50967
- VIIIai_f: initial 0; PR:000007302; BTO:0004383
- VIIIai_l: initial 0; PR:000007302; CHEBI:50967
- Vai_f: initial 0; PR:000007300; BTO:0004383
- Vai_l: initial 0; PR:000007300; CHEBI:50967
- PC_f: initial 60; PR:000013261; BTO:0004383
- PC_l: initial 0; PR:000013261; CHEBI:50967
- TF_l: initial 0.005; PR:000001940; CHEBI:50967
- TF_VIIa_l: initial 0; PR:000007301; PR:000001940; CHEBI:50967
- TF_VII_l: initial 0; PR:000007301; PR:000001940; CHEBI:50967
- TF_VIIa_IX_l: initial 0; PR:000007301; PR:000007303; PR:000001940; CHEBI:50967
- TF_VIIa_IXa_l: initial 0; PR:000007301; PR:000007303; PR:000001940; CHEBI:50967
- TF_VIIa_X_l: initial 0; PR:000007301; PR:000007294; PR:000001940; CHEBI:50967
- TF_VIIa_Xa_l: initial 0; PR:000007301; PR:000007294; PR:000001940; CHEBI:50967
- TF_VII_Xa_l: initial 0; PR:000007301; PR:000007294; PR:000001940; CHEBI:50967
- IXa_VIIIa_l: initial 0; PR:000007302; PR:000007303; CHEBI:50967
- Xa_Va_l: initial 0; PR:000007300; PR:000007294; CHEBI:50967
- IXa_VIIIa_X_l: initial 0; PR:000007302; PR:000007303; PR:000007294; CHEBI:50967
- V_Xa_l: initial 0; PR:000007300; PR:000007294; CHEBI:50967
- VIII_Xa_l: initial 0; PR:000007302; PR:000007294; CHEBI:50967
- IIa_f: initial 0; PR:000007299; BTO:0004383
- V_IIa_l: initial 0; PR:000007299; PR:000007300; CHEBI:50967
- VIII_IIa_l: initial 0; PR:000007299; PR:000007302; CHEBI:50967
- Xa_Va_II_l: initial 0; PR:000007299; PR:000007300; PR:000007294; CHEBI:50967
- Xa_Va_mIIa_l: initial 0; PR:000007299; PR:000007300; PR:000007294; CHEBI:50967
- XI_f: initial 30; PR:000007295; BTO:0004383
- XI_IIa_l: initial 0; PR:000007299; PR:000007295; CHEBI:50967
- XIa_l: initial 0; PR:000007295; CHEBI:50967
- APC_PS_l: initial 0; PR:000013261; PR:000013269; CHEBI:50967
- APC_PS_VIIIa_l: initial 0; PR:000007302; PR:000013261; PR:000013269; CHEBI:50967
- TFPI_f: initial 2.5; PR:000016279; BTO:0004383
- AT_f: initial 3400; PR:000003252; BTO:0004383
- IIa_AT_f: initial 0; PR:000007299; PR:000003252; BTO:0004383
- TFPI_Xa_l: initial 0; PR:000007294; PR:000016279; CHEBI:50967
- TFPI_Xa_TF_VIIa_l: initial 0; PR:000007301; PR:000007294; PR:000001940; PR:000016279; CHEBI:50967
- APC_PS_Va_l: initial 0; PR:000007300; PR:000013261; PR:000013269; CHEBI:50967
- IXa_AT_f: initial 0; PR:000007303; PR:000003252; BTO:0004383
- Xa_AT_f: initial 0; PR:000007294; PR:000003252; BTO:0004383
- VII_Xa_l: initial 0; PR:000007301; PR:000007294; CHEBI:50967
- V_mIIa_l: initial 0; PR:000007299; PR:000007300; CHEBI:50967
- VIII_mIIa_l: initial 0; PR:000007299; PR:000007302; CHEBI:50967
- TM_l: initial 1; PR:000002105; CHEBI:50967
- IIa_TM_l: initial 0; PR:000007299; PR:000002105; CHEBI:50967
- IIa_TM_PC_l: initial 0; PR:000007299; PR:000013261; PR:000002105; CHEBI:50967
- mIIa_AT_l: initial 0; PR:000007299; CHEBI:50967
- XIa_IX_l: initial 0; PR:000007295; PR:000007303; CHEBI:50967
- LIPID: initial 849079; CHEBI:18059

Reactions
1. Factor II lipid binding: II_f + 100 LIPID => II_l
   rate = compartment * (konII * II_f * LIPID / nva - koffII * II_l)
   GO:0008289
2. Factor mIIa lipid binding: mIIa_f + 100 LIPID => mIIa_l
   rate = compartment * (konmIIa * mIIa_f * LIPID / nva - koffmIIa * mIIa_l)
   GO:0008289
3. Factor V lipid binding: V_f + 100 LIPID => V_l
   rate = compartment * (konV * V_f * LIPID / nva - koffV * V_l)
   GO:0008289
4. Factor Va lipid binding: Va_f + 100 LIPID => Va_l
   rate = compartment * (konVa * Va_f * LIPID / nva - koffVa * Va_l)
   GO:0008289
5. Factor VII lipid binding: VII_f + 100 LIPID => VII_l
   rate = compartment * (konVII * VII_f * LIPID / nva - koffVII * VII_l)
   GO:0008289
6. Factor VIIa lipid binding: VIIa_f + 100 LIPID => VIIa_l
   rate = compartment * (konVIIa * VIIa_f * LIPID / nva - koffVIIa * VIIa_l)
   GO:0008289
7. Factor VIII lipid binding: VIII_f + 100 LIPID => VIII_l
   rate = compartment * (konVIII * VIII_f * LIPID / nva - koffVIII * VIII_l)
   GO:0008289
8. Factor VIIIa lipid binding: VIIIa_f + 100 LIPID => VIIIa_l
   rate = compartment * (konVIIIa * VIIIa_f * LIPID / nva - koffVIIIa * VIIIa_l)
   GO:0008289
9. Factor IX lipid binding: IX_f + 100 LIPID => IX_l
   rate = compartment * (konIX * IX_f * LIPID / nva - koffIX * IX_l)
   GO:0008289
10. Factor IXa lipid binding: IXa_f + 100 LIPID => IXa_l
   rate = compartment * (konIXa * IXa_f * LIPID / nva - koffIXa * IXa_l)
   GO:0008289
11. Factor X lipid binding: X_f + 100 LIPID => X_l
   rate = compartment * (konX * X_f * LIPID / nva - koffX * X_l)
   GO:0008289
12. Factor Xa lipid binding: Xa_f + 100 LIPID => Xa_l
   rate = konXa * Xa_f * LIPID / nva - koffXa * Xa_l
   GO:0008289
13. APC lipid binding: APC_f + 100 LIPID => APC_l
   rate = compartment * (konAPC * APC_f * LIPID / nva - koffAPC * APC_l)
   GO:0008289
14. PS lipid binding: PS_f + 100 LIPID => PS_l
   rate = compartment * (konPS * PS_f * LIPID / nva - koffPS * PS_l)
   GO:0008289
15. Factor VIIIai lipid binding: VIIIai_f + 100 LIPID => VIIIai_l
   rate = compartment * (konVIIIai * VIIIai_f * LIPID / nva - koffVIIIai * VIIIai_l)
   GO:0008289
16. Factor Vai lipid binding: Vai_f + 100 LIPID => Vai_l
   rate = compartment * (konVai * Vai_f * LIPID / nva - koffVai * Vai_l)
   GO:0008289
17. PC lipid binding: PC_f + 100 LIPID => PC_l
   rate = compartment * (konPC * PC_f * LIPID / nva - koffPC * PC_l)
   GO:0008289
18. TF_VIIa binding: VIIa_l + TF_l => TF_VIIa_l
   rate = compartment * (k1 * TF_l * VIIa_l - k2 * TF_VIIa_l)
19. TF_VII binding: VII_l + TF_l => TF_VII_l
   rate = compartment * (k3 * TF_l * VII_l - k4 * TF_VII_l)
20. IX_TF_VIIa binding: IX_l + TF_VIIa_l => TF_VIIa_IX_l
   rate = compartment * (k5 * TF_VIIa_l * IX_l - k6 * TF_VIIa_IX_l)
21. Factor IX activation: TF_VIIa_IX_l => TF_VIIa_l + IXa_l
   rate = compartment * k7 * TF_VIIa_IX_l
22. X_TF_VIIa complex formation: X_l + TF_VIIa_l => TF_VIIa_X_l
   rate = compartment * (k8 * TF_VIIa_l * X_l - k9 * TF_VIIa_X_l)
23. Factor X activation: TF_VIIa_X_l => TF_VIIa_Xa_l
   rate = compartment * k10 * TF_VIIa_X_l
24. Factor Xa release: TF_VIIa_Xa_l => Xa_l + TF_VIIa_l
   rate = compartment * k75 * TF_VIIa_Xa_l
25. Xa_TF_VII binding: Xa_l + TF_VII_l => TF_VII_Xa_l
   rate = compartment * (k11 * TF_VII_l * Xa_l - k12 * TF_VII_Xa_l)
26. TF_VII activation: TF_VII_Xa_l => Xa_l + TF_VIIa_l
   rate = compartment * k13 * TF_VII_Xa_l
27. VIIIa_IXa binding: VIIIa_l + IXa_l => IXa_VIIIa_l
   rate = compartment * (k14 * IXa_l * VIIIa_l - k15 * IXa_VIIIa_l)
28. Va_Xa binding: Va_l + Xa_l => Xa_Va_l
   rate = compartment * (k16 * Xa_l * Va_l - k17 * Xa_Va_l)
29. X_IXa_VIIIa complex formation: X_l + IXa_VIIIa_l => IXa_VIIIa_X_l
   rate = compartment * (k18 * IXa_VIIIa_l * X_l - k19 * IXa_VIIIa_X_l)
30. Factor X activation: IXa_VIIIa_X_l => Xa_l + IXa_VIIIa_l
   rate = compartment * k20 * IXa_VIIIa_X_l
31. V_Xa binding: Xa_l + V_l => V_Xa_l
   rate = compartment * (k21 * V_l * Xa_l - k22 * V_Xa_l)
32. Factor V activation: V_Xa_l => Xa_l + Va_l
   rate = compartment * k23 * V_Xa_l
33. Xa_VIII binding: Xa_l + VIII_l => VIII_Xa_l
   rate = k24 * VIII_l * Xa_l - k25 * VIII_Xa_l
34. Factor VIII activation: VIII_Xa_l => Xa_l + VIIIa_l
   rate = compartment * k26 * VIII_Xa_l
35. R11: IIa_f + V_l => V_IIa_l
   rate = compartment * (k27 * V_l * IIa_f - k28 * V_IIa_l)
36. R11b: V_IIa_l => IIa_f + Va_l
   rate = compartment * k29 * V_IIa_l
37. R12: IIa_f + VIII_l => VIII_IIa_l
   rate = compartment * (k30 * VIII_l * IIa_f - k31 * VIII_IIa_l)
38. R12b: VIII_IIa_l => IIa_f + VIIIa_l
   rate = compartment * k32 * VIII_IIa_l
39. R13: II_l + Xa_Va_l => Xa_Va_II_l
   rate = compartment * (k33 * Xa_Va_l * II_l - k34 * Xa_Va_II_l)
40. R14: mIIa_l + Xa_Va_l => Xa_Va_mIIa_l
   rate = compartment * (k35 * Xa_Va_l * mIIa_l - k36 * Xa_Va_mIIa_l)
41. R15: Xa_Va_II_l => Xa_Va_mIIa_l
   rate = compartment * k37 * Xa_Va_II_l
42. R15b: Xa_Va_mIIa_l => IIa_f + Xa_Va_l
   rate = compartment * k38 * Xa_Va_mIIa_l
43. R16: Xa_l + VII_l => VII_Xa_l
   rate = compartment * (k39 * VII_l * Xa_l - k40 * VII_Xa_l)
44. R16b: VII_Xa_l => Xa_l + VIIa_l
   rate = compartment * k41 * VII_Xa_l
45. R17: IIa_f + XI_f => XI_IIa_l
   rate = compartment * (k42 * XI_f * IIa_f - k43 * XI_IIa_l)
46. R17b: XI_IIa_l => IIa_f + XIa_l
   rate = compartment * k44 * XI_IIa_l
47. R18: VIIIa_l + APC_PS_l => APC_PS_VIIIa_l
   rate = compartment * (k45 * APC_PS_l * VIIIa_l - k46 * APC_PS_VIIIa_l)
48. R18b: APC_PS_VIIIa_l => VIIIai_l + APC_PS_l
   rate = compartment * k47 * APC_PS_VIIIa_l
49. R19: Va_l + APC_PS_l => APC_PS_Va_l
   rate = compartment * (k48 * APC_PS_l * Va_l - k49 * APC_PS_Va_l)
50. R19b: APC_PS_Va_l => Vai_l + APC_PS_l
   rate = compartment * k50 * APC_PS_Va_l
51. R20: Xa_f + TFPI_f => TFPI_Xa_l
   rate = compartment * (k51 * TFPI_f * Xa_f - k52 * TFPI_Xa_l)
52. R21: TF_VIIa_l + TFPI_Xa_l => TFPI_Xa_TF_VIIa_l
   rate = compartment * (k53 * TFPI_Xa_l * TF_VIIa_l - k54 * TFPI_Xa_TF_VIIa_l)
53. R22: AT_f + IXa_f => IXa_AT_f
   rate = compartment * k55 * IXa_f * AT_f
54. R23: AT_f + Xa_f => Xa_AT_f
   rate = compartment * k56 * Xa_f * AT_f
55. R24: AT_f + IIa_f => IIa_AT_f
   rate = compartment * k57 * IIa_f * AT_f
56. R25: mIIa_l + V_l => V_mIIa_l
   rate = compartment * (k58 * V_l * mIIa_l - k59 * V_mIIa_l)
57. R25b: V_mIIa_l => mIIa_l + Va_l
   rate = compartment * k60 * V_mIIa_l
58. R26: mIIa_l + VIII_l => VIII_mIIa_l
   rate = compartment * (k61 * VIII_l * mIIa_l - k62 * VIII_mIIa_l)
59. R26b: VIII_mIIa_l => mIIa_l + VIIIa_l
   rate = compartment * k63 * VIII_mIIa_l
60. R27: TM_l + IIa_f => IIa_TM_l
   rate = compartment * (k64 * IIa_f * TM_l - k65 * IIa_TM_l)
61. R28: PC_l + IIa_TM_l => IIa_TM_PC_l
   rate = compartment * (k66 * IIa_TM_l * PC_l - k67 * IIa_TM_PC_l)
62. R28b: IIa_TM_PC_l => APC_l + IIa_TM_l
   rate = compartment * k68 * IIa_TM_PC_l
63. R29: AT_f + mIIa_f => mIIa_AT_l
   rate = compartment * k69 * mIIa_f * AT_f
64. R30: PS_l + APC_l => APC_PS_l
   rate = compartment * (k70 * APC_l * PS_l - k71 * APC_PS_l)
65. R31: IX_l + XIa_l => XIa_IX_l
   rate = compartment * (k72 * XIa_l * IX_l - k73 * XIa_IX_l)
66. R31b: XIa_IX_l => IXa_l + XIa_l
   rate = compartment * k74 * XIa_IX_l

Parameters
konII = 0.0043; nva = 100; koffII = 1; konmIIa = 0.05; koffmIIa = 0.475; konV = 0.05; koffV = 0.145; konVa = 0.057; koffVa = 0.17; konVII = 0.05; koffVII = 0.66; konVIIa = 0.05
koffVIIa = 0.227; konVIII = 0.05; koffVIII = 0.1; konVIIIa = 0.05; koffVIIIa = 0.335; konIX = 0.05; koffIX = 0.115; konIXa = 0.05; koffIXa = 0.115; konX = 0.01; koffX = 1.9; konXa = 0.029
koffXa = 3.3; konAPC = 0.05; koffAPC = 3.5; konPS = 0.05; koffPS = 0.2; konVIIIai = 0.05; koffVIIIai = 0.335; konVai = 0.057; koffVai = 0.17; konPC = 0.05; koffPC = 11.5; k1 = 0.5
k2 = 0.005; k3 = 0.005; k4 = 0.005; k5 = 0.01; k6 = 2.09; k7 = 0.34; k8 = 0.1; k9 = 32.5; k10 = 1.5; k75 = 1; k11 = 0.05; k12 = 44.8
k13 = 15.2; k14 = 0.1; k15 = 0.2; k16 = 1; k17 = 1; k18 = 0.1; k19 = 10.7; k20 = 8.3; k21 = 0.1; k22 = 1; k23 = 0.043; k24 = 0.1
k25 = 2.1; k26 = 0.023; k27 = 0.1; k28 = 6.94; k29 = 0.23; k30 = 0.1; k31 = 13.8; k32 = 0.9; k33 = 0.1; k34 = 100; k35 = 0.1; k36 = 66
k37 = 13; k38 = 15; k39 = 0.05; k40 = 44.8; k41 = 15.2; k42 = 0.1; k43 = 10; k44 = 1.43; k45 = 0.1; k46 = 1.6; k47 = 0.4; k48 = 0.1
k49 = 1.6; k50 = 0.4; k51 = 0.016; k52 = 0.00033; k53 = 0.01; k54 = 0.0011; k55 = 4.9e-07; k56 = 2.3e-06; k57 = 6.83e-05; k58 = 0.1; k59 = 6.94; k60 = 1.035
k61 = 0.1; k62 = 13.8; k63 = 0.9; k64 = 1; k65 = 0.5; k66 = 0.1; k67 = 6.4; k68 = 3.6; k69 = 6.83e-06; k70 = 0.1; k71 = 0.5; k72 = 0.01
k73 = 1.417; k74 = 0.183

This is Bungay2003_Thrombin_Generation (BioModels BIOMD0000000334).

Organism: Homo sapiens
Publication: PMID 12974500
Annotated as: GO:0007596

This model is from the article:
A mathematical model of lipid-mediated thrombin generation
Bungay Sharene D., Gentry Patricia A., Gentry Rodney D. Mathematical Medicine and BiologyVolume 20, Issue 1, 1 March 2003, Pages 105-29 12974500,
Abstract:
Thrombin is an enzyme that is generated in both vascular and non-vascular systems. In blood coagulation, a fundamental process in all species, thrombin induces the formation of a fibrin clot. A dynamical model of thrombin generation in the presence of lipid surfaces is presented. This model also includes the self-regulating thrombin feedback reactions, the thrombomodulin-protein C-protein S inhibitory system, tissue factor pathway inhibitor (TFPI), and the inhibitor, antithrombin (AT). The dynamics of this complex system were found to be highly lipid dependent, as would be expected from experimental studies. Simulations of this model indicate that a threshold lipid level is required to generate physiologically relevant amounts of thrombin. The dependence of the onset, the peak levels, and the duration of thrombin generation on lipid was saturable. The lipid concentration affects the way in which the inhibitors modulate thrombin production. A novel feature of this model is the inclusion of the dynamical protein C pathway, initiated by thrombin feedback. This inhibitory system exerts its effects on the lipid surface, where its substrates are formed. The maximum impact of TFPI occurs at intermediate vesicle concentrations. Inhibition by AT is only indirectly affected by the lipid since AT irreversibly binds only to solution phase proteins. In a system with normal plasma concentrations of the proteins involved in thrombin formation, the combination of these three inhibitors is sufficient both to effectively stop thrombin generation prior to the exhaustion of its precursor, prothrombin, and to inhibit all thrombin formed. This model can be used to predict thrombin generation under extreme lipid conditions that are difficult to implement experimentally and to examine thrombin generation in non-vascular systems.